Reaction: (2E)-hexadecenal [side 1] = (2E)-hexadecenal [side 2]
Mass and charge balanced. Transport between compartments.
Compounds:
- (2E)-hexadecenal (MNXM1371120; chebi:17585), C16H30O, charge 0, SMILES CCCCCCCCCCCCC/C=C/C=O

The same reaction in each source database:
- ModelSEED: 2-trans-Hexadecenal [inside] = 2-trans-Hexadecenal [outside]

Names: TR_met480_c_r

Source identifiers: ModelSEED rxn32340
MetaNetX MNXR180144
